A mathematical model (cellular organisms)

Compartments: default_compartment (size 1) BTO:0000421

Species
- P: initial 12.03; BTO:0000725
- O: initial 0.14; BTO:0002050
- C: initial 0.14; BTO:0005092

Reactions
1. a1: (nothing) => P
   rate = (aP * P^n + bP) / (mP + zD + cPP * P^n)
2. a2: P => (nothing)
   rate = kP * P
3. a3: (nothing) => O
   modifiers: P (lowers the rate), C (lowers the rate)
   rate = (aO * O^n + bO + zO) / (mO + cOC * C^n + cOP * P^n + cOO * O^n)
4. a4: O => (nothing)
   rate = kO * O
5. a5: (nothing) => C
   modifiers: P (lowers the rate), O (lowers the rate)
   rate = (aC * C^n + bC + zC) / (mC + cCO * O^n + cCP * P^n + cCC * C^n)
6. a6: C => (nothing)
   rate = kC * C

Parameters
aP = 0.2; n = 2; bP = 0.5; mP = 10; zD = 0; cPP = 0.1; kP = 0.1; aO = 0.1; bO = 1; zO = 0; mO = 1; cOC = 0.1
cOP = 0.5; cOO = 0.1; kO = 0.1; aC = 0.1; bC = 1; zC = 0; mC = 1; cCO = 0.1; cCP = 0.5; cCC = 0.1; kC = 0.1

Events
- _E0: when P > 12.03, after a delay of 100, set zO = 1, zD = 0.8
- _E1: when P > 12.03, after a delay of 800, set zO = 0, zD = 0

This is Schittler2010 - Cell fate of progenitor cells, osteoblasts or chondrocytes (BioModels BIOMD0000000493).

Organism: cellular organisms
Publication: PMID 21198133
Annotated as: GO:0048762

Schittler2010 - Cell fate of progenitor cells, osteoblasts or chondrocytes
Mathematical model describing the mechanism of differentiation of mesenchymal stem cells to bone (osteoblasts) or cartilage (chondrocytes) cells.
This model is described in the article:
Cell differentiation modeled via a coupled two-switch regulatory network.
Schittler D, Hasenauer J, Allgöwer F, Waldherr S.
Chaos 2010 Dec; 20(4): 045121
Abstract:
Mesenchymal stem cells can give rise to bone and other tissue cells, but their differentiation still escapes full control. In this paper we address this issue by mathematical modeling. We present a model for a genetic switch determining the cell fate of progenitor cells which can differentiate into osteoblasts (bone cells) or chondrocytes (cartilage cells). The model consists of two switch mechanisms and reproduces the experimentally observed three stable equilibrium states: a progenitor, an osteogenic, and a chondrogenic state. Conventionally, the loss of an intermediate (progenitor) state and the entailed attraction to one of two opposite (differentiated) states is modeled as a result of changing parameters. In our model in contrast, we achieve this by distributing the differentiation process to two functional switch parts acting in concert: one triggering differentiation and the other determining cell fate. Via stability and bifurcation analysis, we investigate the effects of biochemical stimuli associated with different system inputs. We employ our model to generate differentiation scenarios on the single cell as well as on the cell population level. The single cell scenarios allow to reconstruct the switching upon extrinsic signals, whereas the cell population scenarios provide a framework to identify the impact of intrinsic properties and the limiting factors for successful differentiation.